Reaction: O2 + 2-Oxoglutarate + Thebaine <-> CO2 + Succinate + Formaldehyde + Neopinone (SABIO-RK)

Papaver somniferum: thebaine 6-O-demethylase (EC 1.14.11.31), T6ODM (D4N500). Source: Dioxygenases catalyze the O-demethylation steps of morphine biosynthesis in opium poppy (PMID 20228795).
  2-Oxoglutarate + Thebaine + O2 => Neopinone + CO2 + Succinate + Formaldehyde; cofactor L-Ascorbate, Fe2+; rate law Allosteric feedback inhibition; recombinant; 30 °C; Vmax 2.09e-12 ± 3.3e-13 katal, concentration(2-Oxoglutarate) 0.0005 M, concentration(Thebaine) 1e-06 to 0.0005 M, Ki(Thebaine) 0.000518 ± 0.000237 M, concentration(unknown compound) 0.01 mg/ml, concentration(L-Ascorbate) 0.01 M, kcat/Km(Thebaine) 837.1 M^-1 s^-1, kcat 0.017 ± 0.0027 s^-1, concentration(Fe2+) 0.0005 M, Km(Thebaine) 2.03e-05 ± 7.1e-06 M
  Thebaine + O2 + 2-Oxoglutarate => Formaldehyde + Neopinone + Succinate + CO2; cofactor Fe2+, L-Ascorbate; rate law Michaelis-Menten; recombinant; 30 °C; Km(2-Oxoglutarate) 1.64e-05 ± 5.3e-06 M, kcat 0.0081 ± 0.0006 s^-1, concentration(L-Ascorbate) 0.01 M, kcat/Km(2-Oxoglutarate) 492.9 M^-1 s^-1, concentration(unknown compound) 0.01 mg/ml, concentration(Thebaine) 3e-05 M, concentration(2-Oxoglutarate) 1e-06 to 0.0005 M, Vmax 1e-12 ± 7e-14 katal, concentration(Fe2+) 0.0005 M